Protein lipoylation via endogenous pathway in Stenotrophomonas maltophilia (strain R551-3)

Class: Protein modification

Sub-pathway: protein N(6)-(lipoyl)lysine from octanoyl-[acyl-carrier-protein]
Step 2 of 2: Lipoyl synthase, gene lipA (Smal_3442), UniProt B4SJ16, EC 2.8.1.8
  [[Fe-S] cluster scaffold protein carrying a second [4Fe-4S](2+) cluster] + N(6)-octanoyl-L-lysyl-[protein] + 2 oxidized [2Fe-2S]-[ferredoxin] + 2 S-adenosyl-L-methionine + 4 H(+) = [[Fe-S] cluster scaffold protein] + N(6)-[(R)-dihydrolipoyl]-L-lysyl-[protein] + 4 Fe(3+) + 2 hydrogen sulfide + 2 5'-deoxyadenosine + 2 L-methionine + 2 reduced [2Fe-2S]-[ferredoxin] [RHEA:16585]
  Cofactors: [4Fe-4S] cluster
  Location: Cytoplasm
  Evidence for the pathway: by sequence model
